Caption: Azathioprine (AZA) is a prodrug of mercaptopurine (MP). Thioguanine (TG) and MP can be converted by hypoxanthine phosphoribosyl transferase (HPRT) to thioguanine nucleotide (TGNs) metabolites. MP can also be converted to the methylthioinosine monophosphate (meTIMP) by thiopurine methyltransferase (Tpmt) which inhibits purine synthesis; however, thioguanine bypasses the conversion to this metabolite. Thiopurines can be converted to inactive metabolites [i.e. methyl-mercaptopurine (meMP); methyl-thioguanine (meTG); and methyl-thioguanine nucleotides (meTGNs)] by Tpmt. TGN metabolites are incorporated into DNA and RNA leading to cell death. However, DNA incorporation is believed to be the primary mode of cytotoxicty.
Paper: Thiopurine Methyltransferase Predicts the Extent of Cytotoxicty and DNA Damage in Astroglial Cells after Thioguanine Exposure. Amira Hosni-Ahmed, et al. PLoS One. 2011;6(12):e29163. PMC3244435, Figure 1
Pathway figure: Thiopurine Methyltransferase Predicts the Extent of Cytotoxicty and DNA Damage in Astroglial Cells after Thioguanine Exposure
